PD 150606
Homo sapiens, Comparative Toxicogenomics Database, MeSH C100442

PD 150606 results in decreased activity of protein:
- CAPN2 (PMID 21368866)

Interactions in context:
- PD 150606 inhibits the reaction [3,3',4,5'-tetrahydroxystilbene affects the localization of AIFM1 protein] (PMID 20484155)
- PD 150606 inhibits the reaction [Resveratrol affects the localization of AIFM1 protein] (PMID 20484155)
- PD 150606 inhibits the reaction [Cisplatin results in increased activity of CAPN2 protein] (PMID 21368866)
- PD 150606 inhibits the reaction [Cisplatin results in increased activity of CASP3 protein] (PMID 21368866)
- PD 150606 inhibits the reaction [Cisplatin results in increased cleavage of CASP3 protein] (PMID 35525317)
- PD 150606 inhibits the reaction [Tetrachlorodibenzodioxin results in increased expression of CYP1A1 mRNA] (PMID 16891617)
- PD 150606 inhibits the reaction [3,3',4,5'-tetrahydroxystilbene affects the localization of ENDOG protein] (PMID 20484155)
- PD 150606 inhibits the reaction [Resveratrol affects the localization of ENDOG protein] (PMID 20484155)
- PD 150606 inhibits the reaction [Cisplatin results in increased cleavage of GSDME protein] (PMID 35525317)
- PD 150606 inhibits the reaction [decamethrin results in decreased expression of SCN2A mRNA] (PMID 25358543)
- PD 150606 inhibits the reaction [decamethrin results in decreased expression of SCN3A mRNA] (PMID 25358543)
- PD 150606 inhibits the reaction [3,3',5,5'-tetrahydroxystilbene results in increased cleavage of SPTAN1 protein] (PMID 20484155)
- PD 150606 inhibits the reaction [Resveratrol results in increased cleavage of SPTAN1 protein] (PMID 20484155)

Effects on cell and tissue processes:
- PD 150606 inhibits the reaction [Cisplatin results in increased calcium-dependent cysteine-type endopeptidase activity], in Esophagus, Cell Line, Tumor (PMID 35525317)
- PD 150606 inhibits the reaction [Cisplatin results in decreased cellular metabolic process], in Esophagus, Cell Line, Tumor (PMID 35525317)
- PD 150606 results in increased cellular metabolic process, in Esophagus, Cell Line, Tumor (PMID 35525317)
- PD 150606 inhibits the reaction [Cisplatin results in decreased pyroptosis], in Esophagus, Cell Line, Tumor (PMID 35525317)
